Ankrah2021 - Genome scale metabolic model of Drosophila gut microbe Acetobacter tropicalis (BioModels MODEL2002040004): Histidine biosynthesis
Organism: Acetobacter tropicalis
9 reactions and 11 genes.

- ATP + 5-Phospho-alpha-D-ribose 1-diphosphate => Diphosphate + 1-(5-Phosphoribosyl)-ATP in the cytoplasm. ATP phosphoribosyltransferase (EC 2.4.2.17), encoded by AtDm6_3333 or AtDm6_0033.
- H2O + 1-(5-Phosphoribosyl)-ATP => H+ + Diphosphate + 1-(5-Phosphoribosyl)-AMP in the cytoplasm. Phosphoribosyl-ATP pyrophosphatase (EC 3.6.1.31), encoded by AtDm6_3600 and AtDm6_2425.
- H2O + 1-(5-Phosphoribosyl)-AMP => 1-(5-Phosphoribosyl)-5-[(5-phosphoribosylamino)methylideneamino]imidazole-4-carboxamide in the cytoplasm. Phosphoribosyl-AMP cyclohydrolase (EC 3.5.4.19), encoded by AtDm6_3600 and AtDm6_2425.
- 1-(5-Phosphoribosyl)-5-[(5-phosphoribosylamino)methylideneamino]imidazole-4-carboxamide <=> 5-[(5-phospho-1-deoxyribulos-1-ylamino)methylideneamino]-1-(5-phosphoribosyl)imidazole-4-carboxamide in the cytoplasm. 1-(5-phosphoribosyl)-5-[(5-phosphoribosylamino)methylideneamino)imidazole-4-carboxamide isomerase (EC 5.3.1.16), encoded by AtDm6_3602.
- L-Glutamine + 5-[(5-phospho-1-deoxyribulos-1-ylamino)methylideneamino]-1-(5-phosphoribosyl)imidazole-4-carboxamide => 5-Amino-1-(5-Phospho-D-ribosyl)imidazole-4-carboxamide + D-erythro-1-(Imidazol-4-yl)glycerol 3-phosphate + L-Glutamate + H+ in the cytoplasm. Imidazole-glycerol-3-phosphate synthase (EC 2.4.2.-), encoded by AtDm6_3601 and AtDm6_3603.
- D-erythro-1-(Imidazol-4-yl)glycerol 3-phosphate => H2O + 3-(Imidazol-4-yl)-2-oxopropyl phosphate in the cytoplasm. Imidazoleglycerol-phosphate dehydratase (EC 4.2.1.19), encoded by AtDm6_3605.
- L-Glutamate + 3-(Imidazol-4-yl)-2-oxopropyl phosphate => 2-Oxoglutarate + L-Histidinol phosphate in the cytoplasm. Histidinol-phosphate transaminase (EC 2.6.1.9), encoded by AtDm6_0520.
- H2O + L-Histidinol phosphate => L-Histidinol + Phosphate in the cytoplasm. Histidinol-phosphatase (EC 3.1.3.15), encoded by AtDm6_2998.
- H2O + L-Histidinol + 2 NAD+ => 3 H+ + L-Histidine + 2 NADH in the cytoplasm. Histidinol dehydrogenase (EC 1.1.1.23), encoded by AtDm6_3334.